# phospholipid

SwissLipids class SLM:000000436.
Parent class: Lipid
ChEBI: CHEBI:16247
Lipid structures in the class: 1